RHEA:61108: (2R,3R)-dihydrokaempferol + 2 reduced [NADPH--hemoprotein reductase] + 2 O2 = (2R,3R)-dihydromyricetin + 2 oxidized [NADPH--hemoprotein reductase] + 2 H2O + 2 H(+)

Left side:
- (2R,3R)-dihydrokaempferol [(+)-dihydrokaempferol]: CHEBI:15401; formula C15H12O6, charge 0; SMILES O=C1c2c(O)cc(O)cc2O[C@H](c2ccc(O)cc2)[C@H]1O
- 2 x reduced [NADPH--hemoprotein reductase]: GENERIC:11964; reactive part FMNH2 (CHEBI:57618)
- 2 x O2 [dioxygen]: CHEBI:15379; formula O2, charge 0; SMILES O=O
Right side:
- (2R,3R)-dihydromyricetin [(+)-dihydromyricetin]: CHEBI:28429; formula C15H12O8, charge 0; SMILES O=C1c2c(O)cc(O)cc2O[C@H](c2cc(O)c(O)c(O)c2)[C@H]1O
- 2 x oxidized [NADPH--hemoprotein reductase]: GENERIC:11965; reactive part FMN (CHEBI:58210)
- 2 x H2O [water]: CHEBI:15377; formula H2O, charge 0; SMILES O
- 2 x H(+) [hydron]: CHEBI:15378; formula H, charge 1; SMILES [H+]
Reaction SMILES (left to right): O=C1C2=C(O)C=C(O)C=C2O[C@H](C2=CC=C(O)C=C2)[C@H]1O.CC1=C(C)C=C2C(=C1)NC1=C(NC(=O)NC1=O)N2C[C@H](O)[C@H](O)[C@H](O)COP(=O)([O-])[O-].CC1=C(C)C=C2C(=C1)NC1=C(NC(=O)NC1=O)N2C[C@H](O)[C@H](O)[C@H](O)COP(=O)([O-])[O-].O=O.O=O>>O=C1C2=C(/C=C(O)\C=C/2O)O[C@H](C2=CC(O)=C(O)C(O)=C2)[C@H]1O.CC1=C(C)C=C2C(=C1)/N=C1/C(=O)[N-]C(=O)N=C1N2C[C@H](O)[C@H](O)[C@H](O)COP(=O)([O-])[O-].CC1=C(C)C=C2C(=C1)/N=C1/C(=O)[N-]C(=O)N=C1N2C[C@H](O)[C@H](O)[C@H](O)COP(=O)([O-])[O-].[H]O[H].[H]O[H].[H+].[H+]
Status: approved, chemically balanced.
Gene Ontology function: GO:0033772 flavonoid 3',5'-hydroxylase activity
Cross-references: MetaCyc RXN-7782; KEGG R03125
Comment: Multi-step reaction: RHEA:61112 and RHEA:61116
Specific form of: a 3',5'-unsubstituted flavanone + 2 reduced [NADPH--hemoprotein reductase] + 2 O2 = a 3',5'-dihydroxyflavanone + 2 oxidized [NADPH--hemoprotein reductase] + 2 H2O + 2 H(+) (RHEA:55448)

Enzymes curated in Swiss-Prot (8 proteins, 6 organisms):
- Crocosmia x crocosmiiflora (Montbretia) (Crocosmia aurea x Crocosmia pottsii): CYP75B138, Flavonoid 3',5'-hydroxylase CYP75B138 (A0A4D6Q414; physiological direction left-to-right; experimental; PMID:31004005)
- Petunia hybrida (Petunia): CYP75A1, Flavonoid 3',5'-hydroxylase 1 (P48418; physiological direction left-to-right; experimental; PMID:10476065); CYP75A3, Flavonoid 3',5'-hydroxylase 2 (P48419; physiological direction left-to-right; by similarity)
- Campanula medium (Canterbury bells): CYP75A6, Flavonoid 3',5'-hydroxylase (O04773; physiological direction left-to-right; by similarity)
- Eustoma russellianum (Showy prairie gentian) (Eustoma grandiflorum): CYP75A7, Flavonoid 3',5'-hydroxylase (O04790; physiological direction left-to-right; curator inference; PMID:10567704); CYP75A5, Flavonoid 3',5'-hydroxylase (Q96418; physiological direction left-to-right; by similarity)
- Gentiana triflora (Clustered gentian): CYP75A4, Flavonoid 3',5'-hydroxylase (Q96581; physiological direction left-to-right; by similarity)
- Solanum melongena (Eggplant) (Aubergine): CYP75A2, Flavonoid 3',5'-hydroxylase (P37120; physiological direction left-to-right; by similarity)

Literature: PMID:31004005
